(S)-allantoin degradation in Desulfitobacterium hafniense (strain Y51)

Class: Nitrogen metabolism

Sub-pathway: allantoate from (S)-allantoin
Step 1 of 1: Allantoinase, gene allB (DSY4164), UniProt Q24PT9, EC 3.5.2.5
  (S)-allantoin + H2O = allantoate + H(+) [RHEA:17029]
  Cofactors: Zn(2+)
  Function: Catalyzes the conversion of allantoin (5-ureidohydantoin) to allantoic acid by hydrolytic cleavage of the five-member hydantoin ring.
  Evidence for the pathway: by sequence model
